MNXR134963: arsenobetaine transport in via ABC system

Reaction: H(+) [side 1] + ADP [side 1] + Arsenobetaine [side 1] + phosphate [side 1] = ATP [side 1] + Arsenobetaine [side 2] + H2O [side 1]
Mass and charge balanced. Transport between compartments.
Compounds:
- H(+) (MNXM1; mnx:PROTON), H, charge 1, SMILES [H+]
- ADP (MNXM40333; chebi:456216), C10H12N5O10P2, charge -3, SMILES NC1=NC=NC2=C1N=CN2[C@@H]1O[C@H](COP(=O)([O-])OP(=O)([O-])[O-])[C@@H](O)[C@H]1O
- Arsenobetaine (MNXM42654; chebi:82392), C5H11AsO2, charge 0, SMILES C[As+](C)(C)CC(=O)[O-]
- phosphate (MNXM9; chebi:43474), HO4P, charge -2, SMILES [H]OP(=O)([O-])[O-]
- ATP (MNXM3; chebi:30616), C10H12N5O13P3, charge -4, SMILES NC1=NC=NC2=C1N=CN2[C@@H]1O[C@H](COP(=O)([O-])OP(=O)([O-])OP(=O)([O-])[O-])[C@@H](O)[C@H]1O
- H2O (WATER; mnx:WATER), H2O, charge 0, SMILES [H]O[H]

The same reaction in each source database:
- ModelSEED rxn05504 (arsenobetaine transport in via ABC system; ARSENBabc): H2O [inside] + ATP [inside] + ARSENOBETAINE [outside] = ADP [inside] + Phosphate [inside] + H+ [inside] + ARSENOBETAINE [inside]
- VMH ARSENBabc: Water [cytosol] + ATP [cytosol] + Arsenobetaine [extracellular] => h [cytosol] + ADP [cytosol] + hydrogenphosphate [cytosol] + Arsenobetaine [cytosol]
- VMH ARSENBabcpp: Water [cytosol] + ATP [cytosol] + Arsenobetaine [periplasm] => h [cytosol] + ADP [cytosol] + hydrogenphosphate [cytosol] + Arsenobetaine [cytosol]
